Candidate Homo sapiens genes, from OCR of the figure and alias matching: SMAD2, SMAD1, SMAD5, SMAD3, HP, SMAD7, SMAD4, SMAD6, NES

Caption: Structure of the SMAD family and overview of TGF-β/SMAD and BMP/SMAD signaling pathway. (A) Structure of the SMAD family. (B) Comparison of the structures of R-SMAD, co-SMAD, and I-SMAD. Elliptical circles in the linker region indicate the PXS/TP (or S/TP) motif potentially phosphorylated by MAP kinases, and the square indicates the PY motif. (C) The TGF-β signaling pathway initiates with the binding of the TGF-β ligand to TβRI. Upon phosphorylation by TβRI, R-SMADs, SMAD2/3, (SMAD1/5/8 phosphorylation by BMP pathway) form a transcriptional complex with the co-SMAD, SMAD4. This complex then translocates into the nucleus, associates with DNA by cooperating with various cofactors, and regulates target gene expression. SMAD6 and SMAD7, the I-Smads, function as negative regulators of TGF-β/SMAD or BMP/SMAD signaling
Paper: The Role of TGF-β/SMAD Signaling in Hepatocellular Carcinoma: from Mechanism to Therapy and Prognosis. Xin Xin, et al. Int J Biol Sci. 2024;20(4). PMC10878151, F1
Pathway figure: Structure of the SMAD family and overview of TGFB/SMAD and BMP/SMAD signaling pathway
